# Gamma-secretase complex
Organism: Drosophila melanogaster
Complex Portal accession: CPX-2673

Integral membrane aspartyl protease which performs the intramembrane cleavage of integral membrane proteins such as Notch receptors, clearing the anchors of type-I membrane proteins left in the membrane after shedding of their ectodomain. Cleaves proteins consisting of a single hydrophobic transmembrane helix and with a remaining ectodomain of limited length.

Gene Ontology: membrane protein intracellular domain proteolysis (GO:0031293); Notch receptor processing (GO:0007220); aspartic endopeptidase activity, intramembrane cleaving (GO:0042500); gamma-secretase complex (GO:0070765); membrane (GO:0016020)

Components:
- Psn (Presenilin homolog, UniProt O02194)
- pen-2 (Gamma-secretase subunit pen-2, UniProt Q86BE9)
- Nct (Nicastrin, UniProt Q9VC27)
- aph-1 (Gamma-secretase subunit Aph-1, UniProt Q9VQG2)

EC: 3.4.23
Evidence: biological system reconstruction evidence based on inference from background scientific knowledge used in manual assertion (ECO:0005547)
References: PMID 12660785